Curated chemical-gene interactions, Comparative Toxicogenomics Database (part 2 of 2)
Organism: Mus musculus

- the compound inhibits the reaction [Oleanolic Acid results in decreased expression of NR1H4 protein] (PMID 36846903)
- the compound inhibits the reaction [1-Naphthylisothiocyanate results in decreased expression of OCLN protein] (PMID 33400020)
- the compound inhibits the reaction [Resveratrol results in increased expression of PDHA1 protein] (PMID 25761413)
- the compound inhibits the reaction [Metformin results in increased expression of PPARGC1A mRNA] (PMID 24428821)
- the compound promotes the reaction [AICA ribonucleotide results in decreased expression of PPARGC1A mRNA] (PMID 24428821)
- the compound inhibits the reaction [Resveratrol results in increased expression of PRDM16 protein] (PMID 25761413)
- the compound inhibits the reaction [AICA ribonucleotide inhibits the reaction [Lipopolysaccharides results in decreased phosphorylation of PRKAA1 protein]] (PMID 24465016)
- the compound inhibits the reaction [AICA ribonucleotide results in increased phosphorylation of PRKAA1 protein] (PMID 24465016)
- the compound inhibits the reaction [amlexanox inhibits the reaction [Acetaminophen results in decreased phosphorylation of PRKAA1 protein]] (PMID 31697998)
- the compound inhibits the reaction [Ethanol results in increased phosphorylation of PRKAA1 protein] (PMID 39521100)
- the compound inhibits the reaction [PRKAA1 protein results in decreased activity of TNFSF11 protein] (PMID 20696287)
- the compound inhibits the reaction [pseudolaric acid B results in increased phosphorylation of PRKAA1 protein] (PMID 37244295)
- the compound inhibits the reaction [Quercetin inhibits the reaction [Lipopolysaccharides results in decreased phosphorylation of PRKAA1 protein]] (PMID 24465016)
- the compound inhibits the reaction [Quercetin results in increased phosphorylation of PRKAA1 mRNA] (PMID 24465016)
- the compound inhibits the reaction [Resveratrol results in increased phosphorylation of PRKAA1 protein] (PMID 25761413)
- the compound inhibits the reaction [tianhuang inhibits the reaction [Dexamethasone results in decreased expression of and results in decreased phosphorylation of PRKAA1 protein]] (PMID 37337224)
- the compound promotes the reaction [Dexamethasone results in decreased expression of and results in decreased phosphorylation of PRKAA1 protein] (PMID 37337224)
- the compound inhibits the reaction [Ethanol results in increased phosphorylation of PRKAA2 protein] (PMID 39521100)
- the compound inhibits the reaction [pseudolaric acid B results in increased phosphorylation of PRKAA2 protein] (PMID 37244295)
- the compound inhibits the reaction [cordycepin results in increased phosphorylation of PRKAB1 protein] (PMID 19940154)
- the compound inhibits the reaction [Lipopolysaccharides results in increased expression of PTGS2 protein] (PMID 22025971)
- the compound inhibits the reaction [Metformin inhibits the reaction [lipopolysaccharide, E coli O55-B5 results in increased phosphorylation of RPS6KB1 protein]] (PMID 29859833)
- the compound inhibits the reaction [Sirolimus results in decreased phosphorylation of RPS6KB1 protein] (PMID 39521100)
- the compound inhibits the reaction [Zearalenone results in decreased phosphorylation of RPS6KB1 protein] (PMID 31982503)
- the compound inhibits the reaction [Ethanol results in increased phosphorylation of RPTOR protein] (PMID 39521100)
- the compound inhibits the reaction [Bezafibrate results in increased expression of RUNX2 mRNA] (PMID 21499286)
- [the compound co-treated with SEW2871] inhibits the reaction [1-Naphthylisothiocyanate results in decreased expression of S1PR1 protein] (PMID 33400020)
- the compound inhibits the reaction [salvianolic acid A inhibits the reaction [Fatty Acids, Nonesterified results in decreased expression of SDHB protein]] (PMID 39047806)
- the compound inhibits the reaction [AICA ribonucleotide inhibits the reaction [Lipopolysaccharides results in decreased expression of SIRT1 protein]] (PMID 24465016)
- the compound inhibits the reaction [AICA ribonucleotide results in increased expression of SIRT1 protein] (PMID 24465016)
- the compound inhibits the reaction [Quercetin inhibits the reaction [Lipopolysaccharides results in decreased expression of SIRT1 protein]] (PMID 24465016)
- the compound inhibits the reaction [Quercetin results in increased expression of SIRT1 protein] (PMID 24465016)
- the compound promotes the reaction [Palmitates results in decreased expression of SLC2A4 mRNA] (PMID 21802492)
- the compound inhibits the reaction [graphene oxide results in decreased expression of SQSTM1 protein] (PMID 32430275)
- the compound inhibits the reaction [cinnamaldehyde results in decreased expression of SREBF1 mRNA] (PMID 21401097)
- the compound inhibits the reaction [nuciferine results in decreased expression of SREBF1 mRNA] (PMID 35565866)
- the compound promotes the reaction [Hydrogen Peroxide results in increased cleavage of SREBF2 protein] (PMID 29499335)
- the compound inhibits the reaction [Resveratrol results in increased expression of TFAM mRNA] (PMID 17438283)
- the compound inhibits the reaction [asperuloside inhibits the reaction [Cyclophosphamide results in decreased expression of THPO protein]] (PMID 38348709)
- the compound inhibits the reaction [1-Naphthylisothiocyanate results in decreased expression of TJP1 protein] (PMID 33400020)
- the compound promotes the reaction [SEW2871 inhibits the reaction [1-Naphthylisothiocyanate results in decreased expression of TJP1 protein]] (PMID 33400020)
- the compound inhibits the reaction [4-hydroxy-3-(4-(2-hydroxyphenyl)phenyl)-6-oxo-7H-thieno(2,3-b)pyridine-5-carbonitrile inhibits the reaction [Lipopolysaccharides results in increased expression of TLR4 mRNA]] (PMID 28096963)
- the compound inhibits the reaction [Resveratrol inhibits the reaction [Morphine results in increased expression of TLR4 protein]] (PMID 24756886)
- the compound inhibits the reaction [Lipopolysaccharides results in increased expression of TNF protein] (PMID 22025971)
- the compound inhibits the reaction [Metformin inhibits the reaction [Lipopolysaccharides results in increased expression of TNF protein]] (PMID 28096963)
- the compound inhibits the reaction [Resveratrol inhibits the reaction [Morphine results in increased expression of TNF protein]] (PMID 24756886)
- the compound promotes the reaction [[4-hydroxy-3-(4-(2-hydroxyphenyl)phenyl)-6-oxo-7H-thieno(2,3-b)pyridine-5-carbonitrile co-treated with Lipopolysaccharides] results in increased expression of TNF protein] (PMID 28096963)
- the compound inhibits the reaction [Lipopolysaccharides results in increased expression of TNFRSF1A protein] (PMID 22025971)
- the compound inhibits the reaction [Ethanol results in increased expression of TP53 protein] (PMID 39521100)
- the compound inhibits the reaction [baicalin inhibits the reaction [Palmitic Acid results in increased expression of TXNIP protein]] (PMID 29031535)
- the compound inhibits the reaction [nuciferine results in increased expression of UCP1 mRNA] (PMID 35565866)
- the compound inhibits the reaction [Resveratrol results in increased expression of UCP1 protein] (PMID 25761413)
- the compound inhibits the reaction [[tebuconazole co-treated with Econazole] results in increased phosphorylation of ULK1 protein] (PMID 30698772)

Effects on cell and tissue processes:
- the compound inhibits the reaction [[4-hydroxy-3-(4-(2-hydroxyphenyl)phenyl)-6-oxo-7H-thieno(2,3-b)pyridine-5-carbonitrile co-treated with Lipopolysaccharides] results in increased AMP-activated protein kinase activity], in Heart (PMID 28096963)
- the compound inhibits the reaction [4-hydroxy-3-(4-(2-hydroxyphenyl)phenyl)-6-oxo-7H-thieno(2,3-b)pyridine-5-carbonitrile results in increased AMP-activated protein kinase activity], in Heart (PMID 28096963)
- the compound inhibits the reaction [Metformin results in increased AMP-activated protein kinase activity], in Heart (PMID 28096963)
- the compound inhibits the reaction [Oleanolic Acid results in increased AMP-activated protein kinase activity], in Liver (PMID 36846903)
- the compound inhibits the reaction [Oleanolic Acid results in increased AMP-activated protein kinase activity], in Hepatocytes, Cells, Cultured (PMID 36846903)
- the compound inhibits the reaction [Liraglutide inhibits the reaction [[IL1B protein affects ATP metabolic process] which results in decreased abundance of Adenosine Triphosphate]], in Myocytes, Cardiac, Cell Line, Intracellular Space (PMID 32898504)
- the compound inhibits the reaction [tianhuang inhibits the reaction [[Dexamethasone affects ATP metabolic process] which results in decreased abundance of Adenosine Triphosphate]], in 3T3-L1 Cells, Adipocytes (PMID 37337224)
- the compound inhibits the reaction [Paraquat results in decreased cardiac muscle cell contraction], in Myocytes, Cardiac (PMID 25092649)
- the compound inhibits the reaction [Caffeine results in decreased carnitine transmembrane transport], in Muscle, Skeletal, Myoblasts, Cell Line (PMID 28298333)
- the compound inhibits the reaction [[Caffeine results in decreased carnitine transmembrane transport] which results in decreased uptake of Carnitine], in Muscle, Skeletal, Myoblasts, Cell Line (PMID 28298333)
- the compound inhibits the reaction [[acyl-ghrelin affects cellular calcium ion homeostasis] which results in increased abundance of Calcium], in Hypothalamus, Neurons, Intracellular Space (PMID 28877214)
- the compound inhibits the reaction [[Colforsin affects cellular calcium ion homeostasis] which results in increased abundance of Calcium], in Hypothalamus, Neurons, Intracellular Space (PMID 28877214)
- the compound inhibits the reaction [[Oligomycins affects cellular calcium ion homeostasis] which results in increased abundance of Calcium], in Hypothalamus, Neurons, Intracellular Space (PMID 28877214)
- the compound inhibits the reaction [tianhuang inhibits the reaction [[Dexamethasone affects cellular calcium ion homeostasis] which results in decreased abundance of Calcium]], in 3T3-L1 Cells, Adipocytes, Mitochondria (PMID 37337224)
- the compound inhibits the reaction [[nuciferine affects cellular lipid metabolic process] which results in decreased abundance of Lipids], in 3T3-L1 Cells (PMID 35565866)
- the compound inhibits the reaction [HU 308 inhibits the reaction [Glucose results in decreased cellular metabolic process]], in Heart Ventricles, Myocytes, Cardiac, Cells, Cultured (PMID 30459625)
- the compound promotes the reaction [bafilomycin A1 results in decreased cellular metabolic process], in Skin, Cell Line, Tumor (PMID 31310755)
- the compound inhibits the reaction [tianhuang inhibits the reaction [[Dexamethasone affects glucose metabolic process] which results in increased abundance of Glucose]], in 3T3-L1 Cells, Adipocytes (PMID 37337224)
- asperuloside inhibits the reaction [the compound promotes the reaction [Cyclophosphamide results in decreased hematopoietic stem cell proliferation]], in Hematopoietic Stem Cells (PMID 38348709)
- the compound inhibits the reaction [asperuloside inhibits the reaction [Cyclophosphamide results in decreased hematopoietic stem cell proliferation]], in Hematopoietic Stem Cells (PMID 38348709)
- the compound promotes the reaction [Cyclophosphamide results in decreased hematopoietic stem cell proliferation], in Hematopoietic Stem Cells (PMID 38348709)
- the compound inhibits the reaction [Metformin inhibits the reaction [lipopolysaccharide, E coli O55-B5 results in increased leukocyte migration involved in inflammatory response]], in Lung (PMID 29859833)
- the compound inhibits the reaction [nuciferine inhibits the reaction [lipopolysaccharide, E coli O55-B5 results in increased leukocyte migration involved in inflammatory response]], in Uterus (PMID 37734199)
- the compound inhibits the reaction [Oleanolic Acid results in increased leukocyte migration involved in inflammatory response], in Liver (PMID 36846903)
- the compound inhibits the reaction [amlexanox inhibits the reaction [[Acetaminophen results in increased lipid catabolic process] which results in increased abundance of Malondialdehyde]], in Liver (PMID 31697998)
- the compound inhibits the reaction [salvianolic acid A inhibits the reaction [Fatty Acids, Nonesterified results in increased lipid droplet formation]], in Hepatocytes, Cell Line, Transformed (PMID 39047806)
- the compound inhibits the reaction [Resveratrol inhibits the reaction [Morphine results in increased microglial cell activation]], in Microglia, Cell Line (PMID 24756886)
- the compound inhibits the reaction [Oleanolic Acid results in increased necrotic cell death], in Liver (PMID 36846903)
- the compound inhibits the reaction [Resveratrol affects negative regulation of apoptotic process], in Myocytes, Cardiac, Cells, Cultured (PMID 24498880)
- the compound inhibits the reaction [pseudolaric acid B results in increased negative regulation of mitochondrial membrane potential], in Liver, Hepatocytes, Cell Line, Tumor (PMID 37244295)
- the compound inhibits the reaction [tetrabromobisphenol A results in increased negative regulation of mitochondrial membrane potential], in Brain, Neural Crest, Cell Line, Tumor (PMID 39586487)
- the compound inhibits the reaction [Ethanol results in increased negative regulation of ribosome biogenesis], in Embryo, Mammalian, Neural Crest, Cell Line (PMID 39521100)
- the compound inhibits the reaction [cordycepin results in increased negative regulation of translation], in NIH 3T3 Cells (PMID 19940154)
- the compound inhibits the reaction [rhodioloside results in increased ossification], in Mesenchymal Stem Cells, Cell Line (PMID 24055767)
- the compound inhibits the reaction [rhodioloside results in increased osteoblast differentiation], in Mesenchymal Stem Cells, Cell Line (PMID 24055767)
- the compound promotes the reaction [bafilomycin A1 results in increased phosphatidylserine exposure on apoptotic cell surface], in Skin, Cell Line, Tumor (PMID 31310755)
- the compound inhibits the reaction [Ethanol results in increased positive regulation of apoptotic process], in Embryo, Mammalian, Neural Crest, Cell Line (PMID 39521100)
- the compound inhibits the reaction [Rotenone results in increased positive regulation of autophagosome assembly], in Dopaminergic Neurons, Hybrid Cells (PMID 26031332)
- the compound inhibits the reaction [Resveratrol affects positive regulation of autophagy], in Myocytes, Cardiac, Cells, Cultured (PMID 23274061)
- the compound inhibits the reaction [[tebuconazole co-treated with Econazole] results in increased positive regulation of autophagy], in Sertoli Cells, Cell Line (PMID 30698772)
- the compound inhibits the reaction [SESN2 protein inhibits the reaction [Rotenone results in increased positive regulation of cell death]], in Dopaminergic Neurons, Hybrid Cells (PMID 26031332)
- the compound inhibits the reaction [pseudolaric acid B results in increased positive regulation of mitochondrial fission], in Liver, Hepatocytes, Cell Line, Tumor (PMID 37244295)
- the compound inhibits the reaction [4-hydroxy-3-(4-(2-hydroxyphenyl)phenyl)-6-oxo-7H-thieno(2,3-b)pyridine-5-carbonitrile inhibits the reaction [Lipopolysaccharides results in increased positive regulation of neutrophil differentiation]], in Blood (PMID 28096963)
- the compound inhibits the reaction [Metformin inhibits the reaction [Lipopolysaccharides results in increased positive regulation of neutrophil differentiation]], in Blood (PMID 28096963)
- the compound inhibits the reaction [AICA ribonucleotide results in increased positive regulation of protein localization to plasma membrane], in 3T3-L1 Cells (PMID 24465016)
- the compound inhibits the reaction [[AICA ribonucleotide results in increased positive regulation of protein localization to plasma membrane] which affects the localization of SLC2A4 protein], in 3T3-L1 Cells (PMID 24465016)
- the compound inhibits the reaction [Quercetin results in increased positive regulation of protein localization to plasma membrane], in 3T3-L1 Cells (PMID 24465016)
- the compound inhibits the reaction [[Quercetin results in increased positive regulation of protein localization to plasma membrane] which affects the localization of SLC2A4 protein], in 3T3-L1 Cells (PMID 24465016)
- the compound inhibits the reaction [[4-hydroxy-3-(4-(2-hydroxyphenyl)phenyl)-6-oxo-7H-thieno(2,3-b)pyridine-5-carbonitrile co-treated with Lipopolysaccharides] results in increased positive regulation of protein serine/threonine kinase activity], in Heart (PMID 28096963)
- the compound inhibits the reaction [4-hydroxy-3-(4-(2-hydroxyphenyl)phenyl)-6-oxo-7H-thieno(2,3-b)pyridine-5-carbonitrile results in increased positive regulation of protein serine/threonine kinase activity], in Heart (PMID 28096963)
- the compound inhibits the reaction [Metformin results in increased positive regulation of protein serine/threonine kinase activity], in Heart (PMID 28096963)
- the compound inhibits the reaction [graphene oxide results in increased protein lipidation], in Microglia, Cell Line (PMID 32430275)
- the compound inhibits the reaction [Zearalenone results in increased protein lipidation], in Sertoli Cells, Cell Line (PMID 31982503)
- the compound inhibits the reaction [tianhuang inhibits the reaction [Dexamethasone affects regulation of mitochondrial membrane potential]], in 3T3-L1 Cells, Adipocytes, Mitochondria (PMID 37337224)
- the compound inhibits the reaction [Resveratrol inhibits the reaction [Amiloride results in increased sodium channel activity]], in Kidney Cortex, Kidney Tubules, Collecting, Cells, Cultured (PMID 24205069)
- the compound inhibits the reaction [1-Naphthylisothiocyanate results in increased tight junction disassembly], in Hepatocytes, Cells, Cultured (PMID 33400020)
- the compound promotes the reaction [SEW2871 inhibits the reaction [1-Naphthylisothiocyanate results in increased tight junction disassembly]], in Hepatocytes, Cells, Cultured (PMID 33400020)
- the compound inhibits the reaction [Liraglutide inhibits the reaction [[IL1B protein affects triglyceride metabolic process] which results in increased abundance of Triglycerides]], in Myocytes, Cardiac, Cell Line (PMID 32898504)
- the compound inhibits the reaction [[nuciferine affects triglyceride metabolic process] which results in decreased abundance of Triglycerides], in 3T3-L1 Cells (PMID 35565866)
- the compound results in decreased viral genome replication, in Adipose Tissue, Fibroblasts, Cell Line (PMID 32273341)

Compound: dorsomorphin (MeSH C516138)
